A KEGG ortholog group

Reactions catalysed:
Ubiquinone + NADH + H+ + 4 H+ <=> Ubiquinol + NAD+ + 4 H+ (R11945)
Ubiquinol + Acceptor <=> Ubiquinone + Reduced acceptor (R02166)

Pathways:
Oxidative phosphorylation (map00190)
Metabolic pathways (map01100)
Thermogenesis (map04714)
Retrograde endocannabinoid signaling (map04723)
Alzheimer disease (map05010)
Parkinson disease (map05012)
Amyotrophic lateral sclerosis (map05014)
Huntington disease (map05016)
Prion disease (map05020)
Pathways of neurodegeneration - multiple diseases (map05022)
Chemical carcinogenesis - reactive oxygen species (map05208)
Diabetic cardiomyopathy (map05415)

Modules:
NADH:ubiquinone oxidoreductase, mitochondria (M00142)

Diseases:
Leber hereditary optic atrophy (H00068)
Mitochondrial complex I deficiency (H00473)
Kearns-Sayre syndrome (H01355)

Functional classification:
KEGG Orthology (KO) > Brite Hierarchies > Protein families: genetic information processing > Mitochondrial biogenesis
Enzymes > 7. Translocases > 7.1  Catalysing the translocation of protons > 7.1.1  Linked to oxidoreductase reactions > 7.1.1.2  NADH:ubiquinone reductase (H+-translocating)
Mitochondrial biogenesis > Mitochondrial DNA transcription, translation, and replication factors > Mitochondrial DNA-encoded proteins > Mitochondrial respiratory chain complex I

The ortholog described above: NADH-ubiquinone oxidoreductase chain 4L
KEGG ortholog K03882
Symbol: ND4L
EC: 7.1.1.2

Genes in model organisms:
Homo sapiens (human): MT-ND4L
Mus musculus (house mouse): mt-Nd4l
Drosophila melanogaster (fruit fly): ND4L
Caenorhabditis elegans (nematode): ND4L
Arabidopsis thaliana (thale cress): nad4L
Rattus norvegicus (rat): mt-Nd4l
Danio rerio (zebrafish): mt-nd4l
Oryza sativa japonica (Japanese rice): nad4L

Cross-references:
GO: 0008137
TC: 3.D.1.6

References:
Marzuki S et al. Normal variants of human mitochondrial DNA and translation products: the building of a reference data base. Hum Genet 88:139-45 (1991) PMID:1757091
